chronic high fat diet leads to decreased dopamine
Key event relationship 1613, AOP-Wiki
Upstream event: chronic high fat diet
Downstream event: decreased dopamine

Part of:
- Epigenetic modification of PPARG leading to adipogenesis (AOP 72)